L-proline biosynthesis in Prochlorococcus marinus (strain MIT 9211)

Class: Amino-acid biosynthesis

Sub-pathway: L-glutamate 5-semialdehyde from L-glutamate
Step 1 of 2: Glutamate 5-kinase, gene proB (P9211_09731), UniProt A9BAP2, EC 2.7.2.11
  L-glutamate + ATP = L-glutamyl 5-phosphate + ADP [RHEA:14877]
  Location: Cytoplasm
  Function: Catalyzes the transfer of a phosphate group to glutamate to form L-glutamate 5-phosphate.
  Evidence for the pathway: by sequence model
